Curated chemical-gene interactions, Comparative Toxicogenomics Database
Organism: Clarias batrachus

The compound results in decreased activity of protein:
- ACHE (PMID 27810534)

The compound results in decreased secretion of protein:
- ALB (PMID 27810534)

The compound results in increased expression of protein:
- CAT (PMID 27810534)

Effects on cell and tissue processes:
- the compound results in decreased creatinine metabolic process, in Serum (PMID 27810534)
- [the compound results in decreased creatinine metabolic process] which results in increased abundance of Creatinine, in Serum (PMID 27810534)
- the compound results in decreased erythrocyte homeostasis, in Blood (PMID 27810534)
- the compound results in decreased glucose homeostasis, in Plasma (PMID 27810534)
- [the compound results in decreased glucose homeostasis] which results in increased abundance of Blood Glucose, in Plasma (PMID 27810534)
- the compound results in increased glutathione metabolic process, in Liver (PMID 27810534)
- [the compound results in increased glutathione metabolic process] which results in increased abundance of Glutathione, in Liver (PMID 27810534)
- [the compound results in increased positive regulation of transferase activity] which results in increased glutathione transferase activity, in Liver (PMID 27810534)
- the compound results in decreased leukocyte homeostasis, in Blood (PMID 27810534)
- the compound results in increased lipid oxidation, in Liver (PMID 27810534)
- [the compound results in increased lipid oxidation] which results in increased abundance of Lipid Peroxides, in Liver (PMID 27810534)
- the compound results in increased negative regulation of glutathione peroxidase activity, in Liver (PMID 27810534)
- the compound results in increased negative regulation of multicellular organism growth, in Body Regions (PMID 27810534)
- the compound results in increased negative regulation of organ growth, in Liver (PMID 27810534)
- the compound results in increased negative regulation of protein secretion, in Plasma (PMID 27810534)
- the compound results in increased negative regulation of P-type sodium:potassium-exchanging transporter activity, in Gills (PMID 27810534)
- the compound results in increased negative regulation of respiratory burst, in Blood (PMID 27810534)
- the compound results in increased positive regulation of superoxide dismutase activity, in Liver (PMID 27810534)
- the compound results in increased positive regulation of transferase activity, in Liver (PMID 27810534)
- the compound results in decreased triglyceride homeostasis, in Serum (PMID 27810534)
- [the compound results in decreased triglyceride homeostasis] which results in increased abundance of Triglycerides, in Serum (PMID 27810534)

Compound: Chlorpyrifos (MeSH D004390)
